A KEGG ortholog group

Name of this ortholog: protein PIP82
KEGG ortholog K28976
Symbol: PIP82

Genes in model organisms:
* Drosophila melanogaster (fruit fly): PIP82
